Regulated operon: ywdIJK
Species: Bacillus subtilis 168
Database: DBTBS 4.1

Genes
Genes Synonyms Direction Genome position Function COG ID
ywdI ipa-59d - 3895805..3896161

 
ywdJ ipa-60d - 3894463..3895785 COG2233F
ywdK ipa-61d - 3894030..3894401 COG2363S

Operon evidence: Northern blotting (2.2 kb transcript); downstream gene is on the opposite strand
Reference: Yoshida K, et al. (2003), Presecan E, et al. (1997)

Promoters

Binding factor Regulation Location Absolute position Binding seq.(cis-element) Experimental evidence
TnrA Negative ND 3896198..3896214 TGTCAGAAAAAATAACA Yoshida K, et al. (2003): AR HM GS

Terminator

Terminator sequence Absolute position Position from stop codon Free energy [kcal/mol] Downstream of
AAAAAGCCAATCCTCATCATATGAGTGATTGGCTTTTTTCTTATCTTG
     >>>>>>>>>>>>   <<<<<<<<<<<<<
3893994..3894021
9..36
-17.9
ywdK
